# Knightinol
KEGG compound C10859

## Properties
* Formula: C17H23NO3
* Exact mass: 289.1678
* Mol weight: 289.37

## Classification
* Phytochemical compounds > Alkaloids > Alkaloids derived from ornithine > Tropane alkaloids

## Cross-references
* CAS: 77053-06-6
* PubChem: 13042
* KNApSAcK: C00002294
* NIKKAJI: J10.527I
